Biotin biosynthesis in Paenibacillus sp. (strain JDR-2)

Class: Cofactor biosynthesis

Member: Malonyl-[acyl-carrier protein] O-methyltransferase, gene bioC (Pjdr2_1466), UniProt C6CWS7, EC 2.1.1.197
  malonyl-[ACP] + S-adenosyl-L-methionine = malonyl-[ACP] methyl ester + S-adenosyl-L-homocysteine [RHEA:17105]
  Evidence for the pathway: by sequence model
